Level of organisation: Cellular
Upstream events: Increased blood CCK level
Downstream events: Acinar cell proliferation
Taxa (evidence): Homo sapiens (high), Macaca fascicularis (high), Rattus norvegicus (high), Mus musculus (high)
Life stages: All life stages (high)
Sex: Mixed (high)

Name: Increased exocrine secretion from pancreatic acinar cells
Key event 1723, AOP-Wiki

Part of:
- Trypsin inhibition leading to pancreatic acinar cell tumors (AOP 316, as key event)

How it works:
The major function of pancreatic exocrine secretion is secretion of digestive enzymes, fluid, and bicarbonate in response to food intake. Zymogen granules located at the apical site of pancreatic acinar cells contain the precursors of multiple digestive enzymes, such as trypsinogen, chymotrypsinogen, proesterase, procarboxypeptidase A and B, as well as pancreatic lipase and amylase α. These precursors are secreted into the small intestine, where trypsinogen is converted to trypsin by enteropeptidase, and the newly generated trypsin activates more trypsinogen molecules and other proenzymes [Berg JM et al, 2002].
Pancreatic exocrine secretion is regulated mainly by CCK released from CCK-producing I cells located within the mucosa of the small intestine. CCK stimulates exocrine secretion either directly via CCK receptors expressed on acinar cells or indirectly by the vagovagal reflex via CCK receptors. There are species differences in these CCK regulatory mechanisms [Singer MV and Niebergall-Roth E, 2009; Chandra R and Liddle RA, 2009].
There are two types of CCK receptors: CCK1 (CCK-A) and CCK2 (CCK-B or gastrin) receptors. The CCK1 receptor exhibits high affinity to all CCK isoforms, whereas the CCK2 receptor exhibits affinity to both CCK and gastrin, in which the last five amino acid sequences at the C-terminus end are identical [Dufresne M et al, 2006; Rehfeld JF, 2017].
In rats, pancreatic acinar cells express mainly CCK1 receptors, and blood CCK directly stimulates exocrine secretion and acinar cell proliferation [Dufresne M et al, 2006]. Moreover, the vagal afferent nerves also stimulate pancreatic exocrine secretion; CCK stimulates CCK1 receptors expressed on the vagal afferent nerve fibers of the vago–vagal reflex loop, and the acetylcholine generated acts on M3 muscarinic cholinergic receptors to promote pancreatic exocrine secretion [Bourassa J et al, 1999; Adler G, 1997; Ji B et al, 2001; Li Y et al, 1997; Owyang C, 1996]. Moreover, when the gastric wall is distended with ingested food, the vagus nerve is stimulated to promote pancreatic exocrine secretion [Dufresne M et al, 2006].
In humans, the density of CCK receptors expressed on acinar cells is lower than that in rodents, whereas CCK2 receptors are dominantly expressed. Therefore, the responses of acinar cells to CCK seem to be weaker compared with rodents, and pancreatic exocrine secretion in humans is regulated mainly by vagal afferent nerves expressing CCK1 receptors [Wang BJ and Cui ZJ, 2007; Owyang C, 1996; Pandiri AR, 2014].

How it is measured or detected:
Ex vivo procedure for measuring secretion from pancreatic acini is reported [Geron E, 2014], where ex vivo culture of pancreatic acini isolated from mice is used for amylase secretion assay as a global measure and direct imaging of pancreatic secretion with subcellular resolution.
The release of amylase was measured in dispersed acini from human pancreas [Miyasaka K et al, 2002].
Pancreatic exocrine secretion was measured in rats with chronic pancreatitis and pancreatic and biliary fistulas [Green GM and Miyasaka K, 1983]. Pancreatic juice was collected from the jejunum and the amounts of protein and pancreatic enzymes were measured.
Pancreatic enzyme activities in pancreatic outlet were measured after CCA injection [Folsch UR et al, 1978]. After repeated subcutaneous injections of CCK in rats, pancreatic enzymes were collected by perfusing duodenum. trypsin in the perfusate was activated with enterokinase and its activity was measured photometrically using benzoyl arginine as substrate. Amylase activity in the perfusate was measured using Zulkovsky starch as substrate. The concentration of protein per weight of DNA, the total level of pancreatic DNA, and the pancreatic levels of amylase and trypsin were also measured in rats after repeated CCK administration.
In the rats fed the TI camostat, pancreatic weight and protein, DNA, and enzyme contents and trypsinogen, chymotrypsinogen, and amylase levels in the pancreatic homogenates prepared 24 hours after the last administration were measured [Goke B et al, 1986]. Levels of trypsinogen and chymotrypsinogen were measured as trypsin and chymotrypsin after activation.

Taxonomic applicability:
CCK1 and CCK2 receptors are expressed in various organs and tissues including the digestive and nervous systems, and there are species differences in the expression localization and levels of these receptors.
In rats, it has been reported that pancreatic acinar cells express mainly CCK1 receptors but not CCK2 receptors [Bourassa J et al, 1999]. CCK1 receptors are also expressed in vagal afferent nerve fibers of the gastroduodenal tract; stimulation of the vagus nerve via CCK1 receptors as well as via physical stimulation of stomach wall distention by ingested food also promotes pancreatic exocrine secretion [Dufresne M et al, 2006].
Meanwhile, in humans, CCK2 receptors are dominantly expressed in pancreatic acinar cells, with low expression of CCK1 receptors [Nishimori I et al, 1999]. Ji reported the following using human pancreatic acini: 1) the mRNA level of the CCK2 receptor is higher than that of the CCK1 receptor, 2) an in situ hybridization experiment showed no expression of either receptor type, and 3) human pancreatic cells did not show any response to the CCK1 receptor agonist CCK8 or the CCK2 receptor agonist gastrin in vitro [Ji B et al, 2001]. Therefore, human pancreatic acinar cells respond to CCK more weakly compared with rodents, because the CCK receptor subtypes expressed in the pancreas are different between humans and rodents, and CCK receptor expression levels are lower in humans than rodents.
In addition, exocrine secretion from the human pancreas is regulated mainly by innervation of vagal afferent nerves via CCK1 receptors and less so by direct stimulation of acinar cells via CCK receptors [Wang BJ and Cui ZJ, 2007; Owyang C, 1996; Pandiri AR, 2014]. Although the distribution of CCK receptors is different between humans and rodents, the structures of CCK1 receptors are highly conserved among mammalian species, with 98% homology between rats and mice, 90% between rats and humans, 98% between cynomolgus monkeys and humans, and 89% between dogs and humans [Wang BJ and Cui ZJ, 2007].
Multiple molecular forms of CCKs, including CCK-83, -58, -39, -33, -22, -8 among others, have been identified; all of these isoforms have a highly conserved region of 5 amino acid sequences at the C-terminal, and all are ligands for CCK1 receptors [Wank SA, 1995].

References:
1. Adler G: Regulation of human pancreatic secretion. Digestion 58 Suppl 1:39-41,1997
2. Berg JM, Tymoczko JL, Stryer L: Many enzymes are activated by specific proteolytic cleavage. Biochemistry. 5th edition. New York: W H Freeman, Section 10.5,2002
3. Bourassa J, Laine J, Kruse ML, Gagnon MC, Calvo E, Morisset J: Ontogeny and species differences in the pancreatic expression and localization of the CCK(A) receptors. Biochem Biophys Res Commun 260:820-828,1999
4. Chandra R, Liddle RA: Neural and hormonal regulation of pancreatic secretion. Curr Opin Gastroenterol 25:441-446,2009
5. Dufresne M, Seva C, Fourmy D: Cholecystokinin and gastrin receptors. Physiol Rev 86:805-847,2006
6. Folsch UR, Winckler K, Wormsley KG: Influence of repeated administration of cholecystokinin and secretin on the pancreas of the rat. Scand J Gastroenterol 13:663-671,1978
7. Geron E, Schejter ED, Shilo BZ: Assessing the secretory capacity of pancreatic acinar cells. J Vis Exp,2014
8. Goke B, Printz H, Koop I, Rausch U, Richter G, Arnold R, Adler G: Endogenous CCK release and pancreatic growth in rats after feeding a proteinase inhibitor (camostate). Pancreas 1:509-515,1986
9. Green GM, Miyasaka K: Rat pancreatic response to intestinal infusion of intact and hydrolyzed protein. Am J Physiol 245:G394-8,1983
10. Ji B, Bi Y, Simeone D, Mortensen RM, Logsdon CD: Human pancreatic acinar cells lack functional responses to cholecystokinin and gastrin. Gastroenterology 121:1380-1390,2001
11. Li Y, Hao Y, Owyang C: High-affinity CCK-A receptors on the vagus nerve mediate CCK-stimulated pancreatic secretion in rats. Am J Physiol 273:G679-85,1997
12. Miyasaka K, Shinozaki H, Jimi A, Funakoshi A: Amylase secretion from dispersed human pancreatic acini: neither cholecystokinin A nor cholecystokinin B receptors mediate amylase secretion in vitro. Pancreas 25:161-165,2002
13. Nishimori I, Kamakura M, Fujikawa-Adachi K, Nojima M, Onishi S, Hollingsworth MA, Harris A: Cholecystokinin A and B receptor mRNA expression in human pancreas. Pancreas 19:109-113,1999
14. Owyang C: Physiological mechanisms of cholecystokinin action on pancreatic secretion. Am J Physiol 271:G1-7,1996
15. Pandiri AR: Overview of exocrine pancreatic pathobiology. Toxicol Pathol 42:207-216,2014
16. Rehfeld JF: Cholecystokinin-from local gut hormone to ubiquitous messenger. Front Endocrinol (Lausanne) 8:47,2017
17. Singer MV, Niebergall-Roth E: Secretion from acinar cells of the exocrine pancreas: role of enteropancreatic reflexes and cholecystokinin. Cell Biol Int 33:1-9,2009
18. Wang BJ, Cui ZJ: How does cholecystokinin stimulate exocrine pancreatic secretion? From birds, rodents, to humans. Am J Physiol Regul Integr Comp Physiol 292:R666-78,2007
19. Wank SA: Cholecystokinin receptors. Am J Physiol 269:G628-646,1995